Two B-hyperpaths computed in the full NCI-PID signaling pathway
Pathway Analysis with Signaling Hypergraphs. Anna Ritz, et al. IEEE/ACM Trans Comput Biol Bioinform. ;14(5):1042-1055. PMC5810418, F10

Two B-hyperpaths computed in the full NCI-PID signaling pathway. The B-hyperpath from s1 to t1 is the optimal result for “New Sources to Known Targets”, and the B-hyperpath from s2 to t2 is the optimal result for “Known Sources to New Targets.”

Candidate Homo sapiens genes, from OCR of the figure and alias matching: AR, TLE1, HDAC1, GSK3B, APC, CTNNB1, AXIN1
